INPP5D (inositol polyphosphate-5-phosphatase, 145kDa)
Signalling relations curated in SPIKE. Organism: Homo sapiens.

- Upstream: MIR155 inhibits (-) INPP5D. Luciferase activity assay [Pedersen 2009, PMID 19890474]
- Interacts with: SHC1 [PMID 10704825]; GRAP [PMID 15456754]; CD22 [PMID 10748054]; JAK1 [PMID 10875931]; JAK3 [PMID 10875931]; KIT [PMID 11071635]; EPOR (Y2H) [PMID 17145710]; FCGR2B [PMID 9148918, 15456754]; PTPN11 [PMID 9110989]; IL4R [PMID 11714803]; DOK1 [PMID 11071635]; GRB2 [PMID 15456754]; HCK (Y2H) [PMID 17145710]; DOK3 [PMID 9697839, 17290227]